MNXR170446: reaction in the MetaNetX namespace

Reaction: 2-oxoglutarate + O2 + 3-methyldodecanoyl-CoA = CO2 + succinate + 2-hydroxy-3-methyldodecanoyl-CoA
Mass and charge balanced.
Compounds:
- 2-oxoglutarate (MNXM1368744; chebi:16810), C5H4O5, charge -2, SMILES O=C([O-])CCC(=O)C(=O)[O-]
- O2 (MNXM735438; chebi:15379), O2, charge 0, SMILES O=O
- 3-methyldodecanoyl-CoA (MNXM745555; chebi:138637), C34H56N7O17P3S, charge -4, SMILES CCCCCCCCCC(C)CC(=O)SCCNC(=O)CCNC(=O)[C@H](O)C(C)(C)COP(=O)([O-])OP(=O)([O-])OC[C@H]1O[C@@H](N2C=NC3=C2N=CN=C3N)[C@H](O)[C@@H]1OP(=O)([O-])[O-]
- CO2 (MNXM13; chebi:16526), CO2, charge 0, SMILES O=C=O
- succinate (MNXM25; chebi:30031), C4H4O4, charge -2, SMILES O=C([O-])CCC(=O)[O-]
- 2-hydroxy-3-methyldodecanoyl-CoA (MNXM745554; chebi:138636), C34H56N7O18P3S, charge -4, SMILES CCCCCCCCCC(C)C(O)C(=O)SCCNC(=O)CCNC(=O)[C@H](O)C(C)(C)COP(=O)([O-])OP(=O)([O-])OC[C@H]1O[C@@H](N2C=NC3=C2N=CN=C3N)[C@H](O)[C@@H]1OP(=O)([O-])[O-]

The same reaction in each source database:
- Rhea 55192: 3-methyldodecanoyl-CoA + 2-oxoglutarate + O2 = 2-hydroxy-3-methyldodecanoyl-CoA + succinate + CO2
